MNXR120727: reaction in the MetaNetX namespace

Reaction: C27-mycolipanoyl-CoA (MNXM164624) + a reduced two electron carrier (MNXM36) + O2 (MNXM735438) = C27-mycolipenyl-CoA (MNXM167357) + Acceptor (MNXM8975) + 2 H2O (WATER)
Not balanced or not checked.
EC numbers: 1.14.19.M9

The same reaction in each source database:
- MetaCyc RXN-17187: C27-mycolipanoyl-CoA + dioxygen + a reduced two electron carrier = C27-mycolipenyl-CoA + 2 H2O + an oxidized electron carrier
- ModelSEED rxn42814: O2 + Donor-H2 + 2,4,6-trimethyl-tetracosyl-CoA = 2 H2O + Acceptor + (E)-2,4,6-trimethyltetracos-2-enoyl-CoA
